Case study of TNF-Alpha-induced NFKB pathway
A formal model for analyzing drug combination effects and its application in TNF-α-induced NFκB pathway. Han Yan, et al. BMC Syst Biol. 2010;4:50-50. PMC2873319, F6

Case study of TNF-α-induced NFκB pathway. A. The kinetic model of TNF-α-induced NFκB pathway. The dashed box area indicates the simplified system. B. Biological schematic of TNF-α-induced NFκB pathway. Not all arrows represent direct physical interactions. Drugs used in this study and their key targets are highlighted. C. HUVECs were pretreated with three combinations at the same concentration 100 nM for 2 hours before being stimulated with 10 ng/ml TNF-α for 6 hours. Cells were lysed and output signaling protein was probed by western blotting. The level of β-actin was used as an internal control for normalization. The gray values are recorded at the bottom. D. Ratio of ICAM-1 to β-actin was determined with densitometry. C, control, T, 10 ng/ml TNF-α, G, Geldanamycin, A, Aldehyde, P, PS-1145.
